Organism: Homo sapiens
Assembly: Heterodimer

Components:
ATF4 (Cyclic AMP-dependent transcription factor ATF-4, UniProt P18848), 1 copy
NFE2L2 (Nuclear factor erythroid 2-related factor 2, UniProt Q16236), 1 copy

Evidence: physical interaction evidence used in manual assertion (ECO:0000353); intact:EBI-26588727
References: PMID 23661758, PMID 28186491, PMID 28566324

Complex: bZIP transcription factor complex, ATF4-NFE2L2
Complex Portal accession: CPX-6570
Also called: ATF4-NRF2 transcription factor complex

Transcription factor complex which binds to a specific DNA consensus sequence to regulate transcription. The DNA recognition sequence depends on the composition of the bZIP dimer with the complex either binding to the preferred region of one of the partners or to a novel bZIP cognate site. ATF4 acts both as a regulator of normal cellular processes and also coordinates the general retrograde response to stress, acting downstream of the integrated stress response signaling pathways to decrease global translation.

Properties: Dimerization is mediated by the basic leucine-zipper (bZIP) 60-80 amino acid domain, consisting of a highly conserved DNA binding basic region and a more diversified leucine zipper dimerization region. The latter domain adopts an alpha helical structure where leucine, or leucine-like, side chains line up on the same side of the helix and interact with the alpha helix of the leucine zipper of the other family member to enable dimer formation. DNA binding specificity appears to be linked to low-affinity binding sites which guide transcription factors to their cognate target sites.

Gene Ontology: nucleus (GO:0005634); regulation of transcription by RNA polymerase II (GO:0006357); RNA polymerase II transcription regulatory region sequence-specific DNA binding (GO:0000977); DNA-binding transcription factor activity, RNA polymerase II-specific (GO:0000981); RNA polymerase II transcription regulator complex (GO:0090575); integrated stress response signaling (GO:0140467)